MNXR174080: GnTIV

Reaction: UDP + H(+) + Bis-NAC-GLC-Man-Man-R = UDP-N-acetyl-alpha-D-glucosamine + NAc-Glc-Man-Man-R
Mass and charge balanced.
Compounds:
- UDP (MNXM1102128; chebi:58223), C9H11N2O12P2, charge -3, SMILES O=C1C=CN([C@@H]2O[C@H](COP(=O)([O-])OP(=O)([O-])[O-])[C@@H](O)[C@H]2O)C(=O)N1
- H(+) (MNXM1; mnx:PROTON), H, charge 1, SMILES [H+]
- Bis-NAC-GLC-Man-Man-R (MNXM492148; seedM:cpd22466), C28H47N2O21*2, charge 0, SMILES [*][*]O[C@@H]1O[C@H](CO)[C@@H](O)[C@H](O[C@H]2O[C@H](CO)[C@@H](O[C@@H]3O[C@H](CO)[C@@H](O)[C@H](O)[C@H]3NC(C)=O)[C@H](O)[C@@H]2O[C@@H]2O[C@H](CO)[C@@H](O)[C@H](O)[C@H]2NC(C)=O)[C@@H]1O
- UDP-N-acetyl-alpha-D-glucosamine (MNXM1104529; chebi:57705), C17H25N3O17P2, charge -2, SMILES CC(=O)N[C@H]1[C@@H](OP(=O)([O-])OP(=O)([O-])OC[C@H]2O[C@@H](N3C=CC(=O)NC3=O)[C@H](O)[C@@H]2O)O[C@H](CO)[C@@H](O)[C@@H]1O
- NAc-Glc-Man-Man-R (MNXM588014; seedM:cpd27642), C20H34NO16*2, charge 0, SMILES [*][*]O[C@@H]1O[C@H](CO)[C@@H](O)[C@H](O[C@H]2O[C@H](CO)[C@@H](O)[C@H](O)[C@@H]2O[C@@H]2O[C@H](CO)[C@@H](O)[C@H](O)[C@H]2NC(C)=O)[C@@H]1O
EC numbers: 2.4.1.145 (alpha-1,3-mannosyl-glycoprotein 4-beta-N-acetylglucosaminyltransferase)

The same reaction in each source database:
- ModelSEED rxn17525 (GnTIV; 2.4.1.145-RXN.c; N-acetylglucosaminyltransferase IV; N-glycosyl-oligosaccharide-glycoprotein N-acetylglucosaminyltransferase IV; UDP-N-acetyl-D-glucosamine:3-[2-(N-acetyl-beta-D-glucosaminyl)-alpha-D-mannosyl]-glycoprotein 4-beta-N-acetyl-D-glucosaminyltransferase; alpha-1,3-mannosyl-glycoprotein 4-beta-N-acetylglucosaminyltransferase; alpha-1,3-mannosylglycoprotein beta-1,4-N-acetylglucosaminyltransferase; beta-acetylglucosaminyltransferase IV; uridine diphosphoacetylglucosamine-glycopeptide beta4-acetylglucosaminyltransferase IV): UDP-N-acetylglucosamine + NAc-Glc-Man-Man-R = UDP + Bis-NAC-GLC-Man-Man-R
